EDN3: pathway-derived functional interactions
Reactome functional interaction network. Organism: Homo sapiens.

EDN3 acts on and is inhibited (-) by [activation, inhibition] ALX3, FOXD3, SOX2.
EDN3 is acted on by [catalysis, shared input] CYSLTR1, CYSLTR2.
EDN3 is acted on by [catalysis] KEL, XK.
EDN3 is functionally linked, without direction, to [same complex, shared input] EDNRA, EDNRB, GNA11, GNA14, GNA15, GNAQ, GNB1, GNG2.
EDN3 is functionally linked, without direction, to [same reaction] CREB1, CTNNB1, LEF1, MITF, SNAI2, SOX10, TBX3.
EDN3 is inhibited by (-) [inhibition] PAX3.